Resveratrol synthesis pathway and genes and enzymes involved in Y
De Novo Synthesis of Resveratrol from Sucrose by Metabolically Engineered Yarrowia lipolytica. Gehad G. Ibrahim, et al. Biomolecules. 2024 Jun;14(6). PMC11201955, F1

Resveratrol synthesis pathway and genes and enzymes involved in Y. lipolytica engineering in this study. Genes encoding enzymes in blue were inserted into the yeast. Enzymes encoded by red genes were inhibited using the antibiotic cerulenin. 4CL, 4-coumaroyl-coA ligase; ACC, acetyl-CoA carboxylase; Acetyl-CoA, acetyl-coenzyme A; fabB/fabF/fabH, genes that encode the 3-ketoacyl-ACP synthase I/II; MatB, malonyl-CoA synthetase; MatC, malonate carrier protein; STS, stilbene synthase; TAL, tyrosine ammonia-lyase

Candidate Homo sapiens genes, from OCR of the figure and alias matching: TALDO1, LRSAM1, ACACA, BMS1, ACACB, STS, FAS, FASN
